Folic Acid (part 1 of 2)
Rattus norvegicus, Comparative Toxicogenomics Database, MeSH D005492

Folic Acid deficiency results in increased expression of protein:
- Aldh1b1, Aldh2, Aldh9a1, Dnajb11, Gdi2, Hpd, Kng2, Lap3, Pebp1, Psma4, Rnase4, St13, Tubb5 (PMID 19566968)
- Grin1, Grin2a (PMID 20406136)

Folic Acid results in decreased expression of mRNA:
- Abcg2, Slc22a6, Slc22a8 (PMID 19552531)
- Bhmt, Cbs, Pemt (PMID 21840474)
- Pth1r (PMID 11532093)
- Sod1 (PMID 17482424)

Folic Acid results in increased expression of mRNA:
- Hes5, Notch1 (PMID 20838574)
- Ace (PMID 15728788)
- Alx3 (PMID 20534379)
- Bcl2 (PMID 31721048)
- Clu (PMID 1482756)
- Lgals3 (PMID 10980121)
- Pthlh (PMID 11532093)

Folic Acid affects the expression of protein:
- Alb, Bpnt1, Cfl1, Gpx1, Hspa9, Pbld1, Prdx6 (PMID 16251605)
- Bcl2 (PMID 16933212)

Folic Acid results in decreased expression of protein:
- Abcg2, Slc22a6, Slc22a8 (PMID 19552531)
- Folr1 (PMID 17482424)
- Pth1r (PMID 15728788)
- Vcam1 (PMID 16183151)

Folic Acid results in increased activity of protein:
- Creb1, Mapk1, Mapk3 (PMID 15728788)
- Cbs, Mtr (PMID 31721048)
- Fads1 (PMID 22133376)

Folic Acid results in increased expression of protein:
- Hes5, Notch1 (PMID 20838574)
- Pcna, Pthlh (PMID 15728788)
- Tyms (PMID 187325)

Folic Acid affects the activity of protein:
- Aldh1l1 (PMID 16385189)
- Ggt1 (PMID 16967759)
- Gnmt (PMID 16632891)
- Gpx1 (PMID 16251605)

Folic Acid affects the methylation of gene:
- Akt3, Creb1, Il13ra2 (PMID 24629913)

Folic Acid deficiency results in decreased expression of mRNA:
- Mmp1, Mmp9 (PMID 20406136)
- Cd36 (PMID 19566968)

Folic Acid deficiency results in increased expression of mRNA:
- Cpt1a (PMID 19566968)
- Timp1 (PMID 20406136)

Folic Acid deficiency results in decreased activity of protein:
- Mmp1, Mmp9 (PMID 20406136)

Folic Acid affects the expression of mRNA:
- Nr3c1, Ppara (PMID 15930441)

Folic Acid affects the metabolism of promoter:
- Nr3c1, Ppara (PMID 15930441)

Folic Acid results in increased localization of protein:
- Agt (PMID 15728788)

Folic Acid results in decreased activity of protein:
- Fads2 (PMID 22133376)

Folic Acid affects the methylation of protein:
- Tp53 (PMID 17056795)

Interactions in context:
- [Choline co-treated with Betaine co-treated with Vitamin B 12 co-treated with Folic Acid co-treated with Dietary Fats co-treated with Dietary Sucrose] results in increased expression of ACACA mRNA (PMID 22648174)
- [Dietary Fats co-treated with Dietary Sucrose co-treated with Folic Acid] results in decreased expression of ACACA protein (PMID 29056104)
- [Folic Acid deficiency co-treated with Methionine deficiency co-treated with Choline deficiency] results in decreased expression of ACACA mRNA (PMID 19566968)
- Enalapril promotes the reaction [Folic Acid results in increased expression of ACE mRNA] (PMID 15728788)
- [Methionine co-treated with Betaine co-treated with Choline co-treated with Folic Acid] inhibits the reaction [Carbon Tetrachloride results in increased expression of ACTA2 mRNA] (PMID 39736447)
- [Folic Acid deficiency co-treated with Methionine deficiency co-treated with Choline deficiency] results in increased expression of AFP protein (PMID 19566968)
- AGT protein promotes the reaction [Folic Acid results in increased expression of PTHLH protein] (PMID 15728788)
- candesartan inhibits the reaction [Folic Acid results in increased localization of [AGT protein binds to AGTR1A protein]] (PMID 15728788)
- Folic Acid results in increased localization of [AGT protein binds to AGTR1A protein] (PMID 15728788)
- Losartan inhibits the reaction [Folic Acid results in increased localization of AGT protein] (PMID 15728788)
- Losartan inhibits the reaction [Folic Acid results in increased localization of [AGT protein binds to AGTR1A protein]] (PMID 15728788)
- PTHLH protein promotes the reaction [Folic Acid results in increased expression of AGT protein] (PMID 15728788)
- [Folic Acid deficiency co-treated with Methionine deficiency co-treated with Choline deficiency] results in increased expression of AHCY protein (PMID 19566968)
- Folic Acid inhibits the reaction [Carbon Tetrachloride results in increased expression of AKT1 mRNA] (PMID 23374533)
- [Melatonin co-treated with Folic Acid] inhibits the reaction [Carbon Tetrachloride results in increased expression of AKT1 mRNA] (PMID 23374533)
- pyrimidin-2-one beta-ribofuranoside affects the reaction [Folic Acid affects the methylation of AKT3 gene] (PMID 24629913)
- Folic Acid inhibits the reaction [Homocysteine inhibits the reaction [ALB protein binds to Bilirubin]] (PMID 33788065)
- Folic Acid inhibits the reaction [phenylhydrazine inhibits the reaction [ALB protein binds to Bilirubin]] (PMID 33788065)
- [Folic Acid deficiency co-treated with Methionine deficiency co-treated with Choline deficiency] results in increased expression of ALDH1B1 protein (PMID 19566968)
- [Methionine deficiency co-treated with Choline deficiency] inhibits the reaction [Folic Acid deficiency results in increased expression of ALDH1B1 protein] (PMID 19566968)
- Folic Acid affects the reaction [Ethanol results in decreased activity of ALDH1L1 protein] (PMID 16385189)
- [Folic Acid deficiency co-treated with Methionine deficiency co-treated with Choline deficiency] results in increased expression of ALDH2 protein (PMID 19566968)
- [Methionine deficiency co-treated with Choline deficiency] inhibits the reaction [Folic Acid deficiency results in increased expression of ALDH9A1 protein] (PMID 19566968)
- Dactinomycin inhibits the reaction [Folic Acid results in increased expression of ALX3 mRNA] (PMID 20534379)
- [Folic Acid deficiency co-treated with Methionine deficiency co-treated with Choline deficiency] results in increased expression of ANXA4 protein (PMID 19566968)
- [Folic Acid deficiency co-treated with Methionine deficiency co-treated with Choline deficiency] results in increased expression of APOA1 protein (PMID 19566968)
- [Folic Acid deficiency co-treated with Methionine deficiency co-treated with Choline deficiency] results in increased expression of ARHGDIA protein (PMID 19566968)
- [Folic Acid co-treated with Isoflavones] results in decreased expression of BAX protein (PMID 20060418)
- Folic Acid inhibits the reaction [Homocysteine results in increased expression of BAX mRNA] (PMID 31721048)
- Folic Acid inhibits the reaction [Nicotine results in increased expression of BAX protein] (PMID 29972271)
- [Methionine co-treated with Betaine co-treated with Choline co-treated with Folic Acid] inhibits the reaction [Carbon Tetrachloride results in increased expression of BAX mRNA] (PMID 39736447)
- [Vitamin E co-treated with Folic Acid] affects the expression of BAX protein (PMID 16933212)
- Folic Acid inhibits the reaction [Homocysteine results in decreased activity of BCHE protein] (PMID 16442260)
- [Carbon Tetrachloride co-treated with Folic Acid] results in decreased expression of BCL2 mRNA (PMID 18156304)
- Folic Acid affects the reaction [[Homocysteine co-treated with Sodium Glutamate] affects the expression of BCL2 mRNA] (PMID 22169520)
- Folic Acid affects the reaction [[Homocysteine co-treated with Sodium Glutamate] affects the expression of BCL2 protein] (PMID 22169520)
- [Folic Acid co-treated with Isoflavones] results in increased expression of BCL2 protein (PMID 20060418)
- Folic Acid inhibits the reaction [Methionine results in decreased methylation of BCL2 gene] (PMID 22611939)
- Folic Acid inhibits the reaction [Methionine results in increased expression of BCL2 mRNA] (PMID 22611939)
- Folic Acid inhibits the reaction [Methionine results in increased expression of BCL2 protein] (PMID 22611939)
- Folic Acid inhibits the reaction [Nicotine results in decreased expression of BCL2 protein] (PMID 29972271)
- [Methionine co-treated with Betaine co-treated with Choline co-treated with Folic Acid] inhibits the reaction [Carbon Tetrachloride results in decreased expression of BCL2 protein] (PMID 39736447)
- [Vitamin E co-treated with Folic Acid] affects the expression of BCL2 protein (PMID 16933212)
- [Carbon Tetrachloride co-treated with Folic Acid] results in decreased expression of BIRC2 mRNA (PMID 18156304)
- Folic Acid inhibits the reaction [Dietary Fats results in increased expression of CASP3 mRNA] (PMID 23935743)
- Folic Acid inhibits the reaction [Homocysteine results in increased expression of CASP3 protein] (PMID 31721048)
- Folic Acid inhibits the reaction [Methotrexate results in decreased expression of CASP3 protein] (PMID 30502384)
- Folic Acid inhibits the reaction [Vitamin B 12 promotes the reaction [Dietary Fats results in increased expression of CASP3 mRNA]] (PMID 23935743)
- [Methionine co-treated with Betaine co-treated with Choline co-treated with Folic Acid] inhibits the reaction [Carbon Tetrachloride results in increased expression of CASP3 mRNA] (PMID 39736447)
- Folic Acid inhibits the reaction [Dietary Fats results in increased expression of CASP8 mRNA] (PMID 23935743)
- Folic Acid inhibits the reaction [Vitamin B 12 promotes the reaction [Dietary Fats results in increased expression of CASP8 mRNA]] (PMID 23935743)
- Folic Acid inhibits the reaction [Nicotine results in increased expression of CASP9 protein] (PMID 29972271)
- Folic Acid inhibits the reaction [Arsenic Trioxide results in decreased activity of CAT protein] (PMID 16214333)
- Folic Acid inhibits the reaction [Nicotine results in decreased activity of CAT protein] (PMID 29972271)
- [Melatonin co-treated with Folic Acid] inhibits the reaction [Carbon Tetrachloride results in decreased activity of CAT protein] (PMID 23374533)
- [Methionine co-treated with Betaine co-treated with Choline co-treated with Folic Acid] inhibits the reaction [Carbon Tetrachloride results in decreased activity of CAT protein] (PMID 39736447)
- Vitamin B 12 promotes the reaction [Folic Acid inhibits the reaction [Arsenic Trioxide results in decreased activity of CAT protein]] (PMID 16214333)
- [Fatty Acids, Omega-3 co-treated with Folic Acid co-treated with Vitamin B 12 deficiency] results in increased expression of CBS mRNA (PMID 25003120)
- [Folic Acid co-treated with Vitamin B 12 deficiency] results in increased expression of CBS mRNA (PMID 25003120)
- Folic Acid inhibits the reaction [phenylhydrazine results in decreased activity of CBS protein] (PMID 33788065)
- Homocysteine inhibits the reaction [Folic Acid results in increased activity of CBS protein] (PMID 31721048)
- [Choline co-treated with Betaine co-treated with Vitamin B 12 co-treated with Folic Acid co-treated with Dietary Fats co-treated with Dietary Sucrose] results in decreased expression of CCL2 mRNA (PMID 22648174)
- Folic Acid inhibits the reaction [Methionine results in increased expression of CCL2 mRNA] (PMID 17868882)
- Folic Acid inhibits the reaction [Methionine results in increased expression of CCL2 protein] (PMID 17868882)
- [Methionine co-treated with Betaine co-treated with Choline co-treated with Folic Acid] inhibits the reaction [Carbon Tetrachloride results in increased expression of COL1A1 mRNA] (PMID 39736447)
- [Methionine co-treated with Betaine co-treated with Choline co-treated with Folic Acid] inhibits the reaction [Carbon Tetrachloride results in increased expression of COL1A1 protein] (PMID 39736447)
- [Carbon Tetrachloride co-treated with Folic Acid] results in increased expression of COL1A2 mRNA (PMID 18156304)
- CREB1 protein promotes the reaction [Folic Acid results in increased expression of PTHLH mRNA] (PMID 15728788)
- Losartan inhibits the reaction [Folic Acid results in increased activity of CREB1 protein] (PMID 15728788)
- [Folic Acid deficiency co-treated with Methionine deficiency co-treated with Choline deficiency] results in increased expression of CTSB protein (PMID 19566968)
- Folic Acid inhibits the reaction [Nicotine results in increased expression of CYCS protein] (PMID 29972271)
- [Folic Acid deficiency co-treated with Methionine deficiency co-treated with Choline deficiency] results in increased expression of DDIT3 mRNA (PMID 19566968)
- Folic Acid inhibits the reaction [Methotrexate results in decreased expression of DHFR mRNA] (PMID 30502384)
- [Folic Acid deficiency co-treated with Methionine deficiency co-treated with Choline deficiency] results in increased expression of DNAJB11 protein (PMID 19566968)
- [Methionine deficiency co-treated with Choline deficiency] inhibits the reaction [Folic Acid deficiency results in increased expression of DNAJB11 protein] (PMID 19566968)
- [Methionine co-treated with Betaine co-treated with Choline co-treated with Folic Acid] inhibits the reaction [Carbon Tetrachloride results in increased expression of DNMT1 protein] (PMID 39736447)
- [Methionine co-treated with Betaine co-treated with Choline co-treated with Folic Acid] inhibits the reaction [Carbon Tetrachloride results in increased expression of EGFR mRNA] (PMID 39736447)
- [Folic Acid deficiency co-treated with Methionine deficiency co-treated with Choline deficiency] results in increased expression of EIF4A1 protein (PMID 19566968)
- [Folic Acid deficiency co-treated with Methionine deficiency co-treated with Choline deficiency] results in increased expression of ENO1 protein (PMID 19566968)
- [Folic Acid deficiency co-treated with Methionine deficiency co-treated with Choline deficiency] results in increased expression of FABP5 protein (PMID 19566968)
- [Folic Acid co-treated with Vitamin B 12 deficiency] results in decreased expression of FADS1 mRNA (PMID 22133376)
- Folic Acid inhibits the reaction [[Fatty Acids, Omega-3 co-treated with Vitamin B 12 deficiency] results in decreased expression of FADS1 mRNA] (PMID 22133376)
- Folic Acid promotes the reaction [[Vitamin B 12 deficiency co-treated with Fatty Acids, Omega-3] results in decreased activity of FADS1 protein] (PMID 22133376)
- Vitamin B 12 deficiency promotes the reaction [Folic Acid results in increased activity of FADS1 protein] (PMID 22133376)
- Folic Acid inhibits the reaction [[Vitamin B 12 deficiency co-treated with Fatty Acids, Omega-3] results in decreased activity of FADS2 protein] (PMID 22133376)
- [Vitamin B 12 deficiency co-treated with Folic Acid] results in decreased activity of FADS2 protein (PMID 22133376)
- [Choline co-treated with Betaine co-treated with Vitamin B 12 co-treated with Folic Acid] affects the reaction [[Dietary Fats co-treated with Dietary Sucrose] affects the methylation of FASN promoter] (PMID 22648174)
- Folic Acid inhibits the reaction [acetamiprid results in increased expression of FASN protein] (PMID 35124148)
- [Folic Acid co-treated with Fatty Acids, Omega-3 co-treated with Vitamin B 12 deficiency] results in increased expression of FATP1 mRNA (PMID 22133376)
- [Methionine co-treated with Betaine co-treated with Choline co-treated with Folic Acid] inhibits the reaction [Carbon Tetrachloride results in increased expression of FN1 mRNA] (PMID 39736447)
- [Folic Acid deficiency co-treated with Methionine deficiency co-treated with Choline deficiency] results in increased expression of FTL1 protein (PMID 19566968)
- [Methionine deficiency co-treated with Choline deficiency] inhibits the reaction [Folic Acid deficiency results in increased expression of GDI2 protein] (PMID 19566968)
- Folic Acid inhibits the reaction [Methotrexate results in decreased expression of GFAP mRNA] (PMID 30502384)
- 4-hydroxymercuribenzoate inhibits the reaction [GGH protein results in increased hydrolysis of Folic Acid] (PMID 17449573)
- GGH protein results in increased hydrolysis of Folic Acid (PMID 17449573)
- Folic Acid inhibits the reaction [Streptozocin results in increased activity of GNMT protein] (PMID 16835399)
- [Folic Acid affects the susceptibility to Fructose] which affects the expression of GPAM mRNA (PMID 31612177)
- Folic Acid inhibits the reaction [acetamiprid results in increased activity of GPT protein] (PMID 35124148)
- Folic Acid inhibits the reaction [Homocysteine results in increased activity of GPT protein] (PMID 33788065)
- Folic Acid inhibits the reaction [phenylhydrazine results in increased activity of GPT protein] (PMID 33788065)
- [Methionine co-treated with Betaine co-treated with Choline co-treated with Folic Acid] inhibits the reaction [Carbon Tetrachloride results in increased expression of GPT protein] (PMID 39736447)
- [Vitamin E co-treated with Folic Acid] inhibits the reaction [Hydrogen Peroxide results in decreased activity of GPX1 protein] (PMID 28849685)
- [Folic Acid deficiency co-treated with Methionine deficiency co-treated with Choline deficiency] results in increased expression of GRB2 protein (PMID 19566968)
- Dizocilpine Maleate inhibits the reaction [Folic Acid deficiency results in increased expression of GRIN1 protein] (PMID 20406136)
- Dizocilpine Maleate inhibits the reaction [Folic Acid deficiency results in increased expression of GRIN2A protein] (PMID 20406136)
- [Vitamin E co-treated with Folic Acid] inhibits the reaction [Hydrogen Peroxide results in decreased activity of GSR protein] (PMID 28849685)
- [Folic Acid deficiency co-treated with Methionine deficiency co-treated with Choline deficiency] results in increased expression of HPD protein (PMID 19566968)
- [Folic Acid deficiency co-treated with Methionine deficiency co-treated with Choline deficiency] results in increased expression of HSPA1L protein (PMID 19566968)
- Folic Acid inhibits the reaction [Carbon Tetrachloride results in increased expression of IFNG mRNA] (PMID 23374533)
- [Melatonin co-treated with Folic Acid] inhibits the reaction [Carbon Tetrachloride results in increased expression of IFNG mRNA] (PMID 23374533)
- [Folic Acid co-treated with Vitamin B 12] inhibits the reaction [Arsenic Trioxide results in increased expression of IL6 protein] (PMID 16214333)
- [Methionine co-treated with Betaine co-treated with Choline co-treated with Folic Acid] inhibits the reaction [Carbon Tetrachloride results in increased expression of IL6 mRNA] (PMID 39736447)
- [Folic Acid co-treated with Vitamin B 12] inhibits the reaction [Rotenone results in decreased expression of KYNU mRNA] (PMID 36553663)
- [Folic Acid results in increased activity of MAPK1 protein] which results in increased expression of PTHLH protein (PMID 15728788)
- [Folic Acid co-treated with Genistein] inhibits the reaction [amyloid beta-protein (31-35) results in increased expression of MAPK14 mRNA] (PMID 21205217)
- Folic Acid inhibits the reaction [amyloid beta-protein (31-35) results in increased expression of MAPK14 mRNA] (PMID 21205217)
- [Folic Acid results in increased activity of MAPK3 protein] which results in increased expression of PTHLH protein (PMID 15728788)
- Fatty Acids, Omega-3 promotes the reaction [[Folic Acid co-treated with Vitamin B 12 deficiency] results in increased expression of MAT2A mRNA] (PMID 25003120)
- [Folic Acid co-treated with Vitamin B 12 deficiency] results in increased expression of MAT2A mRNA (PMID 25003120)
- [Folic Acid deficiency co-treated with Methionine deficiency co-treated with Choline deficiency] results in increased expression of MDH1 protein (PMID 19566968)
- Folic Acid inhibits the reaction [Nicotine results in decreased activity of MDH2 protein] (PMID 29972271)
- Dizocilpine Maleate inhibits the reaction [Folic Acid deficiency results in decreased expression of MMP1 mRNA] (PMID 20406136)
- [Carbon Tetrachloride co-treated with Folic Acid] results in increased expression of MMP7 mRNA (PMID 18156304)
- Dizocilpine Maleate inhibits the reaction [Folic Acid deficiency results in decreased expression of MMP9 mRNA] (PMID 20406136)
- [Methionine co-treated with Betaine co-treated with Choline co-treated with Folic Acid] inhibits the reaction [Carbon Tetrachloride results in increased expression of MMP9 mRNA] (PMID 39736447)
- [Folic Acid deficiency co-treated with Methionine deficiency co-treated with Choline deficiency] results in increased expression of MSN protein (PMID 19566968)
- [Folic Acid co-treated with Zinc] inhibits the reaction [Homocysteine results in decreased expression of MT1A mRNA] (PMID 19641857)
- Folic Acid inhibits the reaction [Homocysteine results in decreased expression of MT1A mRNA] (PMID 19641857)
- [Folic Acid co-treated with Vitamin B 12 deficiency] results in decreased expression of MTHFR mRNA (PMID 25003120)
- Folic Acid inhibits the reaction [phenylhydrazine results in decreased activity of MTHFR protein] (PMID 33788065)
- Folic Acid inhibits the reaction [phenylhydrazine results in decreased activity of MTR protein] (PMID 33788065)
- Homocysteine inhibits the reaction [Folic Acid results in increased activity of MTR protein] (PMID 31721048)
- Folic Acid inhibits the reaction [Methotrexate results in decreased expression of MTRR mRNA] (PMID 30502384)
- [Methionine co-treated with Betaine co-treated with Choline co-treated with Folic Acid] inhibits the reaction [Carbon Tetrachloride results in increased expression of NLRP3 mRNA] (PMID 39736447)
- Folic Acid inhibits the reaction [Nicotine results in decreased activity of OGDH protein] (PMID 29972271)
- Folic Acid inhibits the reaction [Methotrexate results in increased cleavage of PARP1 protein] (PMID 30502384)
- Folic Acid inhibits the reaction [Nicotine results in decreased expression of PARP1 protein] (PMID 29972271)
- [Folic Acid deficiency co-treated with Methionine deficiency co-treated with Choline deficiency] results in increased expression of PCBD1 protein (PMID 19566968)
- [Folic Acid deficiency co-treated with Methionine deficiency co-treated with Choline deficiency] results in increased expression of PCMT1 protein (PMID 19566968)
- [Folic Acid deficiency co-treated with Methionine deficiency co-treated with Choline deficiency] results in increased expression of PDIA3 protein (PMID 19566968)
- [Methionine deficiency co-treated with Choline deficiency] inhibits the reaction [Folic Acid deficiency results in increased expression of PEBP1 protein] (PMID 19566968)
- Fatty Acids, Omega-3 inhibits the reaction [[Folic Acid co-treated with Vitamin B 12 deficiency] results in increased expression of PEMT mRNA] (PMID 25003120)
- [Folic Acid co-treated with Vitamin B 12 deficiency] results in increased expression of PEMT mRNA (PMID 25003120)
- [Folic Acid deficiency co-treated with Methionine deficiency co-treated with Choline deficiency] results in increased expression of PHPT1 protein (PMID 19566968)
- [Folic Acid co-treated with Vitamin B 12] inhibits the reaction [Dietary Fats results in decreased expression of PPARG mRNA] (PMID 23935743)
- Folic Acid inhibits the reaction [Dietary Fats results in decreased expression of PPARG mRNA] (PMID 23935743)
- [Methionine deficiency co-treated with Choline deficiency] inhibits the reaction [Folic Acid deficiency results in increased expression of PSMA4 protein] (PMID 19566968)
- [Folic Acid deficiency co-treated with Methionine deficiency co-treated with Choline deficiency] results in increased expression of PSMC5 protein (PMID 19566968)
- Enalapril inhibits the reaction [Folic Acid results in decreased expression of PTH1R protein] (PMID 15728788)
- Losartan inhibits the reaction [Folic Acid results in decreased expression of PTH1R protein] (PMID 15728788)
- 2-(2-amino-3-methoxyphenyl)-4H-1-benzopyran-4-one inhibits the reaction [Folic Acid results in increased expression of PTHLH protein] (PMID 15728788)
- Enalapril inhibits the reaction [Folic Acid results in increased expression of PTHLH mRNA] (PMID 15728788)
- Enalapril inhibits the reaction [Folic Acid results in increased expression of PTHLH protein] (PMID 15728788)
- Losartan inhibits the reaction [Folic Acid results in increased expression of PTHLH mRNA] (PMID 15728788)
- Losartan inhibits the reaction [Folic Acid results in increased expression of PTHLH protein] (PMID 15728788)
- Quinapril inhibits the reaction [Folic Acid results in increased expression of PTHLH mRNA] (PMID 15728788)
- Quinapril inhibits the reaction [Folic Acid results in increased expression of PTHLH protein] (PMID 15728788)
- [Methionine co-treated with Betaine co-treated with Choline co-treated with Folic Acid] inhibits the reaction [Carbon Tetrachloride results in increased expression of RELA protein] (PMID 39736447)
- [Folic Acid co-treated with Genistein] inhibits the reaction [amyloid beta-protein (31-35) results in increased expression of RIPK3 mRNA] (PMID 21205217)
